Left side:
- (3S)-hydroxy-(9Z,12Z)-octadecadienoyl-CoA [(S)-3-hydroxylinoleoyl-CoA(4−)]: CHEBI:233824; formula C39H62N7O18P3S, charge -4; SMILES CCCCC/C=C\C/C=C\CCCCC[C@H](O)CC(=O)SCCNC(=O)CCNC(=O)[C@H](O)C(C)(C)COP(=O)([O-])OP(=O)([O-])OC[C@H]1O[C@@H](n2cnc3c(N)ncnc32)[C@H](O)[C@@H]1OP(=O)([O-])[O-]
Right side:
- (2E,9Z,12Z)-octadecatrienoyl-CoA [(2E,9Z,12Z)-octadecatrienoyl-CoA(4−)]: CHEBI:77558; formula C39H60N7O17P3S, charge -4; SMILES CCCCC/C=C\C/C=C\CCCCC/C=C/C(=O)SCCNC(=O)CCNC(=O)[C@H](O)C(C)(C)COP(=O)([O-])OP(=O)([O-])OC[C@H]1O[C@@H](n2cnc3c(N)ncnc32)[C@H](O)[C@@H]1OP(=O)([O-])[O-]
- H2O [water]: CHEBI:15377; formula H2O, charge 0; SMILES O
Reaction SMILES (left to right): CCCCC/C=C\C/C=C\CCCCC[C@H](O)CC(=O)SCCNC(=O)CCNC(=O)[C@H](O)C(C)(C)COP(=O)([O-])OP(=O)([O-])OC[C@H]1O[C@@H](N2C=NC3=C2N=CN=C3N)[C@H](O)[C@@H]1OP(=O)([O-])[O-]>>CCCCC/C=C\C/C=C\CCCCC/C=C/C(=O)SCCNC(=O)CCNC(=O)[C@H](O)C(C)(C)COP(=O)([O-])OP(=O)([O-])OC[C@H]1O[C@@H](N2C=NC3=C2N=CN=C3N)[C@H](O)[C@@H]1OP(=O)([O-])[O-].[H]O[H]
Status: preliminary, chemically balanced.

Enzymes curated in Swiss-Prot (4 proteins, 4 organisms):
- Homo sapiens (Human): HADHA, Trifunctional enzyme subunit alpha, mitochondrial (P40939; physiological direction right-to-left; curator inference; PMID:1550553, PMID:38372965, PMID:8135828, PMID:8163672)
- Mus musculus (Mouse): Hadha, Trifunctional enzyme subunit alpha, mitochondrial (Q8BMS1; physiological direction right-to-left; by similarity)
- Rattus norvegicus (Rat): Hadha, Trifunctional enzyme subunit alpha, mitochondrial (Q64428; physiological direction right-to-left; by similarity)
- Sus scrofa (Pig): HADHA, Trifunctional enzyme subunit alpha, mitochondrial (Q29554; physiological direction right-to-left; by similarity)

Literature: PMID:26474213

These participants make up RHEA:84395: (3S)-hydroxy-(9Z,12Z)-octadecadienoyl-CoA = (2E,9Z,12Z)-octadecatrienoyl-CoA + H2O
Gene Ontology function: GO:0018812 3-hydroxyacyl-CoA dehydratase activity
Comment: Inferred from experimental evidence in parent RHEA:78915.
Specific form of: a long-chain (3S)-3-hydroxy fatty acyl-CoA = a long-chain (2E)-enoyl-CoA + H2O (RHEA:78915)
